Candidate Homo sapiens genes, from OCR of the figure and alias matching: MMP1, MMP3, SPRY1, PTEN
Candidate Mus musculus genes, from OCR of the figure and alias matching: Il1, Mmp3, Spry1, Pten

Caption: Stem cell-derived exosomes in skin aging. Exosomes from various stem cell sources, such as human umbilical cord MSCs (hucMSC-exos), adipose-derived stem cells (ADSC-exos), bone marrow stem cells (BMSC-exos), and induced pluripotent stem cells (iPSC-exos), contribute to skin regeneration and anti-aging through diverse mechanisms. These exosomes enhance collagen synthesis, reduce oxidative stress, and modulate key signaling pathways like MAPK, NF-κB, and TGF-β/Smad. Stem cell-derived exosomes deliver miRNAs and proteins that regulate cell proliferation, apoptosis, and autophagy, thereby promoting the repair and rejuvenation of skin tissue. The combined use of exosomes with materials such as hydrolyzed collagen oligopeptides and microneedles further amplifies their therapeutic effects, offering promising strategies for combating photoaging and maintaining skin homeostasis.adipose-derived stem cells-derived exosomes (ADSC-exos); protein kinase b (AKT); activator protein 1 (AP-1); bone marrow stem cells-derived exosomes (BMSC-exos); cyclin; extracellular matrix (ECM); extracellular signal-regulated kinase (ERK); human umbilical cord mesenchymal stem cells-derived exosomes (HuMSC-exos); induced pluripotent stem cells-derived exosomes (iPSC-exos); c-jun n-terminal kinase (JNK); matrix metalloproteinase (MMP); nuclear factor kappa-b (NF-κB); nuclear factor erythroid 2-related factor 2 (Nrf2); phosphoinositol-3 kinase (PI3K); phosphatase and tensin homolog (PTEN); reactive oxygen species (ROS); senescence-associated β-galactosidase (SA-β-Gal); sirtuin pathway (SIRT Pathway); ultraviolet (UV)
Paper: Unveiling exosomes in combating skin aging: insights into resources, mechanisms and challenges. Chen Liang, et al. Stem Cell Res Ther. 2025;16(NA). PMC12395928, F4
Pathway figure: Stem cell-derived exosomes in skin aging
